Rab4b (MGI:MGI:105071)
Organism: Mus musculus
Type: Gene Ontology causal activity model

Other statements:
- Rab4b (located in mitochondrion) [PMID 18614015]